S-adenosyl-L-methionine biosynthesis in Mycobacterium sp. (strain MCS)

Class: Amino-acid biosynthesis

Sub-pathway: S-adenosyl-L-methionine from L-methionine
Step 1 of 1: S-adenosylmethionine synthase, gene metK (Mmcs_2373), UniProt Q1B9F3, EC 2.5.1.6
  L-methionine + ATP + H2O = S-adenosyl-L-methionine + phosphate + diphosphate [RHEA:21080]
  Cofactors: Mg(2+), K(+)
  Location: Cytoplasm
  Function: Catalyzes the formation of S-adenosylmethionine (AdoMet) from methionine and ATP. The overall synthetic reaction is composed of two sequential steps, AdoMet formation and the subsequent tripolyphosphate hydrolysis which occurs prior to release of AdoMet from the enzyme.
  Evidence for the pathway: by sequence model
